tRNA (guanine(46)-N(7))-methyltransferase
Rhea reaction RHEA:42708 (part 1 of 3)

Enzyme classification: EC 2.1.1.33, tRNA (guanine(46)-N(7))-methyltransferase
Equation: guanosine(46) in tRNA + S-adenosyl-L-methionine = N(7)-methylguanosine(46) in tRNA + S-adenosyl-L-homocysteine
Participants:
- guanosine(46) in tRNA: GENERIC:10189; reactive part GMP residue (CHEBI:74269, position 46)
- S-adenosyl-L-methionine [S-adenosyl-L-methionine zwitterion]: CHEBI:59789; formula C15H23N6O5S, charge 1; SMILES C[S+](CC[C@H]([NH3+])C(=O)[O-])C[C@H]1O[C@@H](n2cnc3c(N)ncnc32)[C@H](O)[C@@H]1O
- N(7)-methylguanosine(46) in tRNA: GENERIC:10188; reactive part N(7)-methylguanosine 5'-phosphate residue (CHEBI:74480, position 46)
- S-adenosyl-L-homocysteine [S-adenosyl-L-homocysteine zwitterion]: CHEBI:57856; formula C14H20N6O5S, charge 0; SMILES Nc1ncnc2c1ncn2[C@@H]1O[C@H](CSCC[C@H]([NH3+])C(=O)[O-])[C@@H](O)[C@H]1O
Reaction SMILES (left to right): *O[C@H]1[C@@H](O)[C@H](N2C=NC3=C2N=C(N)NC3=O)O[C@@H]1COP(*)(=O)[O-].C[S+](CC[C@H]([NH3+])C(=O)[O-])C[C@H]1O[C@@H](N2C=NC3=C2N=CN=C3N)[C@H](O)[C@@H]1O>>*O[C@H]1[C@@H](O)[C@H](N2C=[N+](C)C3=C2N=C(N)NC3=O)O[C@@H]1COP(*)(=O)[O-].NC1=NC=NC2=C1N=CN2[C@@H]1O[C@H](CSCC[C@H]([NH3+])C(=O)[O-])[C@@H](O)[C@H]1O
Status: approved, chemically balanced.
Gene Ontology function: GO:0008176 tRNA (guanine(46)-N7)-methyltransferase activity
Cross-references: EcoCyc TRNA-GUANINE-N7--METHYLTRANSFERASE-RXN; MetaCyc TRNA-GUANINE-N7--METHYLTRANSFERASE-RXN; KEGG R00600
Specific form of: a guanosine in RNA + S-adenosyl-L-methionine = an N(7)-methylguanosine in RNA + S-adenosyl-L-homocysteine (RHEA:60164)

Enzymes curated in Swiss-Prot (557 proteins, 556 organisms):
- Bacillus subtilis (strain 168): trmB, tRNA (guanine-N(7)-)-methyltransferase (O34522; experimental; PMID:16600901)
- Drosophila melanogaster (Fruit fly): Mettl1, tRNA (guanine-N(7)-)-methyltransferase (O77263; experimental; PMID:39317727)
- Escherichia coli (strain K12): trmB, tRNA (guanine-N(7)-)-methyltransferase (P0A8I5; experimental; PMID:12730187)
- Homo sapiens (Human): METTL1, tRNA (guanine-N(7)-)-methyltransferase (Q9UBP6; experimental; PMID:34352206, PMID:34352207, PMID:36599982, PMID:36599985, PMID:37369656)
- Saccharomyces cerevisiae (strain ATCC 204508 / S288c) (Baker's yeast): TRM8, tRNA (guanine-N(7)-)-methyltransferase (Q12009; experimental; PMID:15811913)
- Acetivibrio thermocellus (strain ATCC 27405 / DSM 1237 / JCM 9322 / NBRC 103400 / NCIMB 10682 / NRRL B-4536 / VPI 7372) (Clostridium thermocellum): trmB, tRNA (guanine-N(7)-)-methyltransferase (A3DBL4; by sequence model)
- Acidithiobacillus ferrooxidans (strain ATCC 23270 / DSM 14882 / CIP 104768 / NCIMB 8455) (Ferrobacillus ferrooxidans (strain ATCC 23270)): trmB, tRNA (guanine-N(7)-)-methyltransferase (B7J415; by sequence model)
- Acidovorax sp. (strain JS42): trmB, tRNA (guanine-N(7)-)-methyltransferase (A1W7D2; by sequence model)
- Acinetobacter baylyi (strain ATCC 33305 / BD413 / ADP1): trmB, tRNA (guanine-N(7)-)-methyltransferase (Q6FCN6; by sequence model)
- Actinobacillus pleuropneumoniae serotype 5b (strain L20): trmB, tRNA (guanine-N(7)-)-methyltransferase (A3N231; by sequence model)
- Actinobacillus succinogenes (strain ATCC 55618 / DSM 22257 / CCUG 43843 / 130Z): trmB, tRNA (guanine-N(7)-)-methyltransferase (A6VLR7; by sequence model)
- Aedes aegypti (Yellowfever mosquito) (Culex aegypti): AAEL009156, tRNA (guanine-N(7)-)-methyltransferase (Q0IEN3; by sequence model)
- Aeromonas hydrophila subsp. hydrophila (strain ATCC 7966 / DSM 30187 / BCRC 13018 / CCUG 14551 / JCM 1027 / KCTC 2358 / NCIMB 9240 / NCTC 8049): trmB, tRNA (guanine-N(7)-)-methyltransferase (A0KNV5; by sequence model)
- Agrobacterium fabrum (strain C58 / ATCC 33970) (Agrobacterium tumefaciens (strain C58)): trmB, tRNA (guanine-N(7)-)-methyltransferase (Q8UID4; by sequence model)
- Albidiferax ferrireducens (strain ATCC BAA-621 / DSM 15236 / T118) (Rhodoferax ferrireducens): trmB, tRNA (guanine-N(7)-)-methyltransferase (Q21X81; by sequence model)
- Alcanivorax borkumensis (strain ATCC 700651 / DSM 11573 / NCIMB 13689 / SK2): trmB, tRNA (guanine-N(7)-)-methyltransferase (Q0VLC7; by sequence model)
- Aliivibrio fischeri (strain MJ11) (Vibrio fischeri): trmB, tRNA (guanine-N(7)-)-methyltransferase (B5F9R5; by sequence model)
- Aliivibrio salmonicida (strain LFI1238) (Vibrio salmonicida (strain LFI1238)): trmB, tRNA (guanine-N(7)-)-methyltransferase (B6EMU1; by sequence model)
- Alkalilimnicola ehrlichii (strain ATCC BAA-1101 / DSM 17681 / MLHE-1): trmB, tRNA (guanine-N(7)-)-methyltransferase (Q0ACP5; by sequence model)
- Alkaliphilus metalliredigens (strain QYMF): trmB, tRNA (guanine-N(7)-)-methyltransferase (A6TMJ6; by sequence model)
- Alkaliphilus oremlandii (strain OhILAs) (Clostridium oremlandii (strain OhILAs)): trmB, tRNA (guanine-N(7)-)-methyltransferase (A8MIM4; by sequence model)
- Anaeromyxobacter dehalogenans (strain 2CP-C): trmB, tRNA (guanine-N(7)-)-methyltransferase (Q2IG43; by sequence model)
- Anopheles gambiae (African malaria mosquito): AGAP004752, tRNA (guanine-N(7)-)-methyltransferase (Q7Q2P7; by sequence model)
- Aquifex aeolicus (strain VF5): trmB, tRNA (guanine-N(7)-)-methyltransferase (O66479; by sequence model)
- Arabidopsis thaliana (Mouse-ear cress): At5g24840, tRNA (guanine-N(7)-)-methyltransferase (Q8GXB7; by sequence model)
- Aromatoleum aromaticum (strain DSM 19018 / LMG 30748 / EbN1) (Azoarcus sp. (strain EbN1)): trmB, tRNA (guanine-N(7)-)-methyltransferase (Q8G9C6; by sequence model)
- Arthrobacter sp. (strain FB24): trmB, tRNA (guanine-N(7)-)-methyltransferase (A0K1I7; by sequence model)
- Aspergillus clavatus (strain ATCC 1007 / CBS 513.65 / DSM 816 / NCTC 3887 / NRRL 1 / QM 1276 / 107): trm8, tRNA (guanine-N(7)-)-methyltransferase (A1CIF1; by sequence model)
- Aspergillus fischeri (strain ATCC 1020 / DSM 3700 / CBS 544.65 / FGSC A1164 / JCM 1740 / NRRL 181 / WB 181) (Neosartorya fischeri): trm8, tRNA (guanine-N(7)-)-methyltransferase (A1CWA9; by sequence model)
- Aspergillus fumigatus (strain ATCC MYA-4609 / CBS 101355 / FGSC A1100 / Af293) (Neosartorya fumigata): trm8, tRNA (guanine-N(7)-)-methyltransferase (Q4WQB9; by sequence model)
- Aspergillus fumigatus (strain CBS 144.89 / FGSC A1163 / CEA10) (Neosartorya fumigata): trm8, tRNA (guanine-N(7)-)-methyltransferase (B0Y4I9; by sequence model)
- Aspergillus niger (strain ATCC MYA-4892 / CBS 513.88 / FGSC A1513): trm8, tRNA (guanine-N(7)-)-methyltransferase (A2Q9E4; by sequence model)
- Aspergillus oryzae (strain ATCC 42149 / RIB 40) (Yellow koji mold): trm8, tRNA (guanine-N(7)-)-methyltransferase (Q2UU72; by sequence model)
- Aspergillus terreus (strain NIH 2624 / FGSC A1156): trm8, tRNA (guanine-N(7)-)-methyltransferase (Q0CT71; by sequence model)
- Azoarcus olearius: trmB, tRNA (guanine-N(7)-)-methyltransferase (A1KCM8; by sequence model)
- Azorhizobium caulinodans (strain ATCC 43989 / DSM 5975 / JCM 20966 / LMG 6465 / NBRC 14845 / NCIMB 13405 / ORS 571): trmB, tRNA (guanine-N(7)-)-methyltransferase (A8IG13; by sequence model)
- Bacillus anthracis: trmB, tRNA (guanine-N(7)-)-methyltransferase (P59716; by sequence model)
- Bacillus anthracis (strain A0248): trmB, tRNA (guanine-N(7)-)-methyltransferase (C3PBG1; by sequence model)
- Bacillus anthracis (strain CDC 684 / NRRL 3495): trmB, tRNA (guanine-N(7)-)-methyltransferase (C3LA04; by sequence model)
- Bacillus cereus (strain 03BB102): trmB, tRNA (guanine-N(7)-)-methyltransferase (C1EVW6; by sequence model)
- Bacillus cereus (strain AH187): trmB, tRNA (guanine-N(7)-)-methyltransferase (B7HSN5; by sequence model)
- Bacillus cereus (strain AH820): trmB, tRNA (guanine-N(7)-)-methyltransferase (B7JS74; by sequence model)
- Bacillus cereus (strain ATCC 10987 / NRS 248): trmB, tRNA (guanine-N(7)-)-methyltransferase (Q72Z28; by sequence model)
- Bacillus cereus (strain ATCC 14579 / DSM 31 / CCUG 7414 / JCM 2152 / NBRC 15305 / NCIMB 9373 / NCTC 2599 / NRRL B-3711): trmB, tRNA (guanine-N(7)-)-methyltransferase (P59717; by sequence model)
- Bacillus cereus (strain B4264): trmB, tRNA (guanine-N(7)-)-methyltransferase (B7H758; by sequence model)
- Bacillus cereus (strain G9842): trmB, tRNA (guanine-N(7)-)-methyltransferase (B7IKW6; by sequence model)
- Bacillus cereus (strain Q1): trmB, tRNA (guanine-N(7)-)-methyltransferase (B9J1A0; by sequence model)
- Bacillus cereus (strain ZK / E33L): trmB, tRNA (guanine-N(7)-)-methyltransferase (Q632Z1; by sequence model)
- Bacillus cytotoxicus (strain DSM 22905 / CIP 110041 / 391-98 / NVH 391-98): trmB, tRNA (guanine-N(7)-)-methyltransferase (A7GTW9; by sequence model)
- Bacillus licheniformis (strain ATCC 14580 / DSM 13 / JCM 2505 / CCUG 7422 / NBRC 12200 / NCIMB 9375 / NCTC 10341 / NRRL NRS-1264 / Gibson 46): trmB, tRNA (guanine-N(7)-)-methyltransferase (Q65G12; by sequence model)
- Bacillus mycoides (strain KBAB4) (Bacillus weihenstephanensis): trmB, tRNA (guanine-N(7)-)-methyltransferase (A9VKK9; by sequence model)
- Bacillus thuringiensis (strain Al Hakam): trmB, tRNA (guanine-N(7)-)-methyltransferase (A0RJT7; by sequence model)
- Bacillus thuringiensis subsp. konkukian (strain 97-27): trmB, tRNA (guanine-N(7)-)-methyltransferase (Q6HCI1; by sequence model)
- Bacillus velezensis (strain DSM 23117 / BGSC 10A6 / LMG 26770 / FZB42) (Bacillus amyloliquefaciens subsp. plantarum): trmB, tRNA (guanine-N(7)-)-methyltransferase (A7Z7T3; by sequence model)
- Bacteroides fragilis (strain ATCC 25285 / DSM 2151 / CCUG 4856 / JCM 11019 / LMG 10263 / NCTC 9343 / Onslow / VPI 2553 / EN-2): trmB, tRNA (guanine-N(7)-)-methyltransferase (Q5L8Y2; by sequence model)
- Bacteroides fragilis (strain YCH46): trmB, tRNA (guanine-N(7)-)-methyltransferase (Q64P45; by sequence model)
- Bacteroides thetaiotaomicron (strain ATCC 29148 / DSM 2079 / JCM 5827 / CCUG 10774 / NCTC 10582 / VPI-5482 / E50): trmB, tRNA (guanine-N(7)-)-methyltransferase (Q8A0X7; by sequence model)
- Bartonella bacilliformis (strain ATCC 35685 / KC583 / Herrer 020/F12,63): trmB, tRNA (guanine-N(7)-)-methyltransferase (A1UU46; by sequence model)
- Bartonella henselae (strain ATCC 49882 / DSM 28221 / CCUG 30454 / Houston 1) (Rochalimaea henselae): trmB, tRNA (guanine-N(7)-)-methyltransferase (Q6G4W3; by sequence model)
- Bartonella quintana (strain Toulouse) (Rochalimaea quintana): trmB, tRNA (guanine-N(7)-)-methyltransferase (Q6G0N8; by sequence model)
- Bdellovibrio bacteriovorus (strain ATCC 15356 / DSM 50701 / NCIMB 9529 / HD100): trmB, tRNA (guanine-N(7)-)-methyltransferase (Q6MQU0; by sequence model)
- Bifidobacterium adolescentis (strain ATCC 15703 / DSM 20083 / NCTC 11814 / E194a): trmB, tRNA (guanine-N(7)-)-methyltransferase (A1A0E0; by sequence model)
- Bifidobacterium longum (strain NCC 2705): trmB, tRNA (guanine-N(7)-)-methyltransferase (Q8G3T4; by sequence model)
- Bifidobacterium longum subsp. infantis (strain ATCC 15697 / DSM 20088 / JCM 1222 / NCTC 11817 / S12): trmB, tRNA (guanine-N(7)-)-methyltransferase (B7GP38; by sequence model)
- Bombyx mori (Silk moth): tRNA (guanine-N(7)-)-methyltransferase (Q1HPU2; by sequence model)
- Bordetella avium (strain 197N): trmB, tRNA (guanine-N(7)-)-methyltransferase (Q2KYW5; by sequence model)
- Bordetella bronchiseptica (strain ATCC BAA-588 / NCTC 13252 / RB50) (Alcaligenes bronchisepticus): trmB, tRNA (guanine-N(7)-)-methyltransferase (Q7WQ22; by sequence model)
- Bordetella parapertussis (strain 12822 / ATCC BAA-587 / NCTC 13253): trmB, tRNA (guanine-N(7)-)-methyltransferase (Q7WC23; by sequence model)
- Bordetella pertussis (strain Tohama I / ATCC BAA-589 / NCTC 13251): trmB, tRNA (guanine-N(7)-)-methyltransferase (Q7VT61; by sequence model)
- Bos taurus (Bovine): METTL1, tRNA (guanine-N(7)-)-methyltransferase (Q2YDF1; by sequence model)
- Botrytis cinerea (strain B05.10) (Noble rot fungus) (Botryotinia fuckeliana): trm8, tRNA (guanine-N(7)-)-methyltransferase (A6S8E7; by sequence model)
- Bradyrhizobium diazoefficiens (strain JCM 10833 / BCRC 13528 / IAM 13628 / NBRC 14792 / USDA 110): trmB, tRNA (guanine-N(7)-)-methyltransferase (Q89WA4; by sequence model)
- Brevibacillus brevis (strain 47 / JCM 6285 / NBRC 100599): trmB, tRNA (guanine-N(7)-)-methyltransferase (C0ZHY5; by sequence model)
- Brucella abortus (strain 2308): trmB, tRNA (guanine-N(7)-)-methyltransferase (Q2YQS1; by sequence model)
- Brucella abortus biovar 1 (strain 9-941): trmB, tRNA (guanine-N(7)-)-methyltransferase (Q57AA4; by sequence model)
- Brucella anthropi (strain ATCC 49188 / DSM 6882 / CCUG 24695 / JCM 21032 / LMG 3331 / NBRC 15819 / NCTC 12168 / Alc 37) (Ochrobactrum anthropi): trmB, tRNA (guanine-N(7)-)-methyltransferase (A6WWW9; by sequence model)
- Brucella melitensis biotype 1 (strain ATCC 23456 / CCUG 17765 / NCTC 10094 / 16M): trmB, tRNA (guanine-N(7)-)-methyltransferase (Q8YEA9; by sequence model)
- Brucella suis biovar 1 (strain 1330): trmB, tRNA (guanine-N(7)-)-methyltransferase (Q8FXT6; by sequence model)
- Brugia malayi (Filarial nematode worm): Bm1_01445, tRNA (guanine-N(7)-)-methyltransferase (A8NFF0; by sequence model)
- Buchnera aphidicola subsp. Acyrthosiphon pisum (strain 5A): trmB, tRNA (guanine-N(7)-)-methyltransferase (B8D9X3; by sequence model)
- Buchnera aphidicola subsp. Acyrthosiphon pisum (strain APS) (Acyrthosiphon pisum symbiotic bacterium): trmB, tRNA (guanine-N(7)-)-methyltransferase (P57616; by sequence model)
- Buchnera aphidicola subsp. Acyrthosiphon pisum (strain Tuc7): trmB, tRNA (guanine-N(7)-)-methyltransferase (B8D875; by sequence model)
- Buchnera aphidicola subsp. Baizongia pistaciae (strain Bp): trmB, tRNA (guanine-N(7)-)-methyltransferase (Q89A46; by sequence model)
- Buchnera aphidicola subsp. Schizaphis graminum (strain Sg): trmB, tRNA (guanine-N(7)-)-methyltransferase (Q8K927; by sequence model)
- Burkholderia ambifaria (strain ATCC BAA-244 / DSM 16087 / CCUG 44356 / LMG 19182 / AMMD) (Burkholderia cepacia (strain AMMD)): trmB, tRNA (guanine-N(7)-)-methyltransferase (Q0BHL9; by sequence model)
- Burkholderia cenocepacia (strain HI2424): trmB, tRNA (guanine-N(7)-)-methyltransferase (A0K594; by sequence model)
- Burkholderia lata (strain ATCC 17760 / DSM 23089 / LMG 22485 / NCIMB 9086 / R18194 / 383): trmB, tRNA (guanine-N(7)-)-methyltransferase (Q39IU7; by sequence model)
- Burkholderia mallei (strain ATCC 23344): trmB, tRNA (guanine-N(7)-)-methyltransferase (Q62HT7; by sequence model)
- Burkholderia orbicola (strain AU 1054): trmB, tRNA (guanine-N(7)-)-methyltransferase (Q1BYF4; by sequence model)
- Burkholderia pseudomallei (strain 1710b): trmB, tRNA (guanine-N(7)-)-methyltransferase (Q3JPL2; by sequence model)
- Burkholderia pseudomallei (strain K96243): trmB, tRNA (guanine-N(7)-)-methyltransferase (Q63RN0; by sequence model)
- Burkholderia thailandensis (strain ATCC 700388 / DSM 13276 / CCUG 48851 / CIP 106301 / E264): trmB, tRNA (guanine-N(7)-)-methyltransferase (Q2SYE0; by sequence model)
- Burkholderia vietnamiensis (strain G4 / LMG 22486) (Burkholderia cepacia (strain R1808)): trmB, tRNA (guanine-N(7)-)-methyltransferase (A4JC58; by sequence model)
- Caenorhabditis briggsae: metl-1, tRNA (guanine-N(7)-)-methyltransferase (A8WTA7; by sequence model)
- Caenorhabditis elegans: metl-1, tRNA (guanine-N(7)-)-methyltransferase (Q23126; by sequence model)
- Campylobacter fetus subsp. fetus (strain 82-40): trmB, tRNA (guanine-N(7)-)-methyltransferase (A0RQ93; by sequence model)
- Campylobacter jejuni (strain RM1221): trmB, tRNA (guanine-N(7)-)-methyltransferase (Q5HTI5; by sequence model)
- Campylobacter jejuni subsp. doylei (strain ATCC BAA-1458 / RM4099 / 269.97): trmB, tRNA (guanine-N(7)-)-methyltransferase (A7H2A2; by sequence model)
- Campylobacter jejuni subsp. jejuni serotype O:2 (strain ATCC 700819 / NCTC 11168): trmB, tRNA (guanine-N(7)-)-methyltransferase (Q9PN20; by sequence model)
- Campylobacter jejuni subsp. jejuni serotype O:23/36 (strain 81-176): trmB, tRNA (guanine-N(7)-)-methyltransferase (A1W0R3; by sequence model)
- Campylobacter jejuni subsp. jejuni serotype O:6 (strain 81116 / NCTC 11828): trmB, tRNA (guanine-N(7)-)-methyltransferase (A8FMY4; by sequence model)
- Candida albicans (strain SC5314 / ATCC MYA-2876) (Yeast): TRM8, tRNA (guanine-N(7)-)-methyltransferase (Q5A692; by sequence model)
- Candida glabrata (strain ATCC 2001 / BCRC 20586 / JCM 3761 / NBRC 0622 / NRRL Y-65 / CBS 138) (Yeast) (Nakaseomyces glabratus): TRM8, tRNA (guanine-N(7)-)-methyltransferase (Q6FNR1; by sequence model)
- Caulobacter sp. (strain K31): trmB, tRNA (guanine-N(7)-)-methyltransferase (B0T162; by sequence model)
- Caulobacter vibrioides (strain ATCC 19089 / CIP 103742 / CB 15) (Caulobacter crescentus): trmB, tRNA (guanine-N(7)-)-methyltransferase (P58088; by sequence model)
- Caulobacter vibrioides (strain NA1000 / CB15N) (Caulobacter crescentus): trmB, tRNA (guanine-N(7)-)-methyltransferase (B8GX04; by sequence model)
- Cereibacter sphaeroides (strain ATCC 17023 / DSM 158 / JCM 6121 / CCUG 31486 / LMG 2827 / NBRC 12203 / NCIMB 8253 / ATH 2.4.1.) (Rhodobacter sphaeroides): trmB, tRNA (guanine-N(7)-)-methyltransferase (Q3IW88; by sequence model)
- Chaetomium globosum (strain ATCC 6205 / CBS 148.51 / DSM 1962 / NBRC 6347 / NRRL 1970) (Soil fungus): TRM8, tRNA (guanine-N(7)-)-methyltransferase (Q2GS86; by sequence model)
- Chelativorans sp. (strain BNC1): trmB, tRNA (guanine-N(7)-)-methyltransferase (Q11BD3; by sequence model)
- Chlamydia abortus (strain DSM 27085 / S26/3) (Chlamydophila abortus): trmB, tRNA (guanine-N(7)-)-methyltransferase (Q5L5A2; by sequence model)
- Chlamydia caviae (strain ATCC VR-813 / DSM 19441 / 03DC25 / GPIC) (Chlamydophila caviae): trmB, tRNA (guanine-N(7)-)-methyltransferase (P59718; by sequence model)
- Chlamydia felis (strain Fe/C-56) (Chlamydophila felis): trmB, tRNA (guanine-N(7)-)-methyltransferase (Q255M7; by sequence model)
- Chlamydia muridarum (strain MoPn / Nigg): trmB, tRNA (guanine-N(7)-)-methyltransferase (Q9PL91; by sequence model)
- Chlamydia pneumoniae (Chlamydophila pneumoniae): trmB, tRNA (guanine-N(7)-)-methyltransferase (Q9Z6S3; by sequence model)
- Chlamydia trachomatis serovar A (strain ATCC VR-571B / DSM 19440 / HAR-13): trmB, tRNA (guanine-N(7)-)-methyltransferase (Q3KKL0; by sequence model)
- Chlamydia trachomatis serovar D (strain ATCC VR-885 / DSM 19411 / UW-3/Cx): trmB, tRNA (guanine-N(7)-)-methyltransferase (O84836; by sequence model)
- Chlorobium phaeobacteroides (strain DSM 266 / SMG 266 / 2430): trmB, tRNA (guanine-N(7)-)-methyltransferase (A1BGS9; by sequence model)
- Chloroflexus aggregans (strain MD-66 / DSM 9485): trmB, tRNA (guanine-N(7)-)-methyltransferase (B8GAY2; by sequence model)
- Chloroflexus aurantiacus (strain ATCC 29364 / DSM 637 / Y-400-fl): trmB, tRNA (guanine-N(7)-)-methyltransferase (B9LBT1; by sequence model)
- Chloroflexus aurantiacus (strain ATCC 29366 / DSM 635 / J-10-fl): trmB, tRNA (guanine-N(7)-)-methyltransferase (A9WHH4; by sequence model)
- Chloroherpeton thalassium (strain ATCC 35110 / GB-78): trmB, tRNA (guanine-N(7)-)-methyltransferase (B3QY13; by sequence model)
- Christiangramia forsetii (strain DSM 17595 / CGMCC 1.15422 / KT0803) (Gramella forsetii): trmB, tRNA (guanine-N(7)-)-methyltransferase (A0LXL4; by sequence model)
- Chromobacterium violaceum (strain ATCC 12472 / DSM 30191 / JCM 1249 / CCUG 213 / NBRC 12614 / NCIMB 9131 / NCTC 9757 / MK): trmB, tRNA (guanine-N(7)-)-methyltransferase (Q7NRJ5; by sequence model)
- Chromohalobacter israelensis (strain ATCC BAA-138 / DSM 3043 / CIP 106854 / NCIMB 13768 / 1H11) (Chromohalobacter salexigens): trmB, tRNA (guanine-N(7)-)-methyltransferase (Q1QSR9; by sequence model)
- Clostridioides difficile (strain 630) (Peptoclostridium difficile): trmB, tRNA (guanine-N(7)-)-methyltransferase (Q187Q1; by sequence model)
- Clostridium acetobutylicum (strain ATCC 824 / DSM 792 / JCM 1419 / IAM 19013 / LMG 5710 / NBRC 13948 / NRRL B-527 / VKM B-1787 / 2291 / W): trmB, tRNA (guanine-N(7)-)-methyltransferase (Q97FU9; by sequence model)
- Clostridium beijerinckii (strain ATCC 51743 / NCIMB 8052) (Clostridium acetobutylicum): trmB, tRNA (guanine-N(7)-)-methyltransferase (A6LRN7; by sequence model)
- Clostridium botulinum (strain 657 / Type Ba4): trmB, tRNA (guanine-N(7)-)-methyltransferase (C3L0Q0; by sequence model)
- Clostridium botulinum (strain ATCC 19397 / Type A): trmB, tRNA (guanine-N(7)-)-methyltransferase (A7FRB3; by sequence model)
- Clostridium botulinum (strain Alaska E43 / Type E3): trmB, tRNA (guanine-N(7)-)-methyltransferase (B2V2I8; by sequence model)
- Clostridium botulinum (strain Eklund 17B / Type B): trmB, tRNA (guanine-N(7)-)-methyltransferase (B2TM00; by sequence model)
- Clostridium botulinum (strain Hall / ATCC 3502 / NCTC 13319 / Type A): trmB, tRNA (guanine-N(7)-)-methyltransferase (A5HZ44; by sequence model)
- Clostridium botulinum (strain Kyoto / Type A2): trmB, tRNA (guanine-N(7)-)-methyltransferase (C1FSH8; by sequence model)
- Clostridium botulinum (strain Langeland / NCTC 10281 / Type F): trmB, tRNA (guanine-N(7)-)-methyltransferase (A7GAQ4; by sequence model)
- Clostridium botulinum (strain Loch Maree / Type A3): trmB, tRNA (guanine-N(7)-)-methyltransferase (B1KV69; by sequence model)
- Clostridium botulinum (strain Okra / Type B1): trmB, tRNA (guanine-N(7)-)-methyltransferase (B1IEK9; by sequence model)
- Clostridium kluyveri (strain ATCC 8527 / DSM 555 / NBRC 12016 / NCIMB 10680 / K1): trmB, tRNA (guanine-N(7)-)-methyltransferase (A5N127; by sequence model)
- Clostridium kluyveri (strain NBRC 12016): trmB, tRNA (guanine-N(7)-)-methyltransferase (B9E4X8; by sequence model)
- Clostridium novyi (strain NT): trmB, tRNA (guanine-N(7)-)-methyltransferase (A0Q2J7; by sequence model)
- Clostridium perfringens (strain 13 / Type A): trmB, tRNA (guanine-N(7)-)-methyltransferase (Q8XNB4; by sequence model)
- Clostridium perfringens (strain ATCC 13124 / DSM 756 / JCM 1290 / NCIMB 6125 / NCTC 8237 / Type A): trmB, tRNA (guanine-N(7)-)-methyltransferase (Q0TU06; by sequence model)
- Clostridium perfringens (strain SM101 / Type A): trmB, tRNA (guanine-N(7)-)-methyltransferase (Q0SVU9; by sequence model)
- Clostridium tetani (strain Massachusetts / E88): trmB, tRNA (guanine-N(7)-)-methyltransferase (Q897E6; by sequence model)
- Colletotrichum orbiculare (strain 104-T / ATCC 96160 / CBS 514.97 / LARS 414 / MAFF 240422) (Cucumber anthracnose fungus) (Colletotrichum lagenarium): TRM8, tRNA (guanine-N(7)-)-methyltransferase (Q5H737; by sequence model)
- Colwellia psychrerythraea (strain 34H / ATCC BAA-681) (Vibrio psychroerythus): trmB, tRNA (guanine-N(7)-)-methyltransferase (Q47WM2; by sequence model)
- Coprothermobacter proteolyticus (strain ATCC 35245 / DSM 5265 / OCM 4 / BT): trmB, tRNA (guanine-N(7)-)-methyltransferase (B5Y822; by sequence model)
- Corynebacterium diphtheriae (strain ATCC 700971 / NCTC 13129 / Biotype gravis): trmB, tRNA (guanine-N(7)-)-methyltransferase (Q6NET4; by sequence model)
- Corynebacterium efficiens (strain DSM 44549 / YS-314 / AJ 12310 / JCM 11189 / NBRC 100395): trmB, tRNA (guanine-N(7)-)-methyltransferase (Q8FM11; by sequence model)
- Corynebacterium glutamicum (strain ATCC 13032 / DSM 20300 / JCM 1318 / BCRC 11384 / CCUG 27702 / LMG 3730 / NBRC 12168 / NCIMB 10025 / NRRL B-2784 / 534): trmB, tRNA (guanine-N(7)-)-methyltransferase (Q8NLS3; by sequence model)
- Corynebacterium glutamicum (strain R): trmB, tRNA (guanine-N(7)-)-methyltransferase (A4QHQ6; by sequence model)
- Corynebacterium jeikeium (strain K411): trmB, tRNA (guanine-N(7)-)-methyltransferase (Q4JY06; by sequence model)
- Corynebacterium urealyticum (strain ATCC 43042 / DSM 7109): trmB, tRNA (guanine-N(7)-)-methyltransferase (B1VEE1; by sequence model)
- Cronobacter sakazakii (strain ATCC BAA-894) (Enterobacter sakazakii): trmB, tRNA (guanine-N(7)-)-methyltransferase (A7MLY2; by sequence model)
- Cryptococcus deneoformans (strain B-3501A) (Cryptococcus neoformans var. neoformans serotype D): TRM8, tRNA (guanine-N(7)-)-methyltransferase (P0CS81; by sequence model)
- Cryptococcus deneoformans (strain JEC21 / ATCC MYA-565) (Cryptococcus neoformans var. neoformans serotype D): TRM8, tRNA (guanine-N(7)-)-methyltransferase (P0CS80; by sequence model)
- Culex quinquefasciatus (Southern house mosquito) (Culex pungens): CPIJ009694, tRNA (guanine-N(7)-)-methyltransferase (B0WSB8; by sequence model)
- Cupriavidus metallidurans (strain ATCC 43123 / DSM 2839 / NBRC 102507 / CH34) (Ralstonia metallidurans): trmB, tRNA (guanine-N(7)-)-methyltransferase (Q1LJU9; by sequence model)
- Cupriavidus necator (strain ATCC 17699 / DSM 428 / KCTC 22496 / NCIMB 10442 / H16 / Stanier 337) (Ralstonia eutropha): trmB, tRNA (guanine-N(7)-)-methyltransferase (Q0K7S5; by sequence model)
- Cupriavidus pinatubonensis (strain JMP 134 / LMG 1197) (Cupriavidus necator (strain JMP 134)): trmB, tRNA (guanine-N(7)-)-methyltransferase (Q474P5; by sequence model)
- Cutibacterium acnes (strain DSM 16379 / KPA171202) (Propionibacterium acnes): trmB, tRNA (guanine-N(7)-)-methyltransferase (Q6A6S9; by sequence model)
- Cytophaga hutchinsonii (strain ATCC 33406 / DSM 1761 / CIP 103989 / NBRC 15051 / NCIMB 9469 / D465): trmB, tRNA (guanine-N(7)-)-methyltransferase (Q11UV2; by sequence model)
- Danio rerio (Zebrafish) (Brachydanio rerio): mettl1, tRNA (guanine-N(7)-)-methyltransferase (Q5XJ57; by sequence model)
- Debaryomyces hansenii (strain ATCC 36239 / CBS 767 / BCRC 21394 / JCM 1990 / NBRC 0083 / IGC 2968) (Yeast) (Torulaspora hansenii): TRM8, tRNA (guanine-N(7)-)-methyltransferase (Q6BX78; by sequence model)
- Dechloromonas aromatica (strain RCB): trmB, tRNA (guanine-N(7)-)-methyltransferase (Q478Z3; by sequence model)
- Deinococcus geothermalis (strain DSM 11300 / CIP 105573 / AG-3a): trmB, tRNA (guanine-N(7)-)-methyltransferase (Q1IWK0; by sequence model)
- Deinococcus radiodurans (strain ATCC 13939 / DSM 20539 / JCM 16871 / CCUG 27074 / LMG 4051 / NBRC 15346 / NCIMB 9279 / VKM B-1422 / R1): trmB, tRNA (guanine-N(7)-)-methyltransferase (Q9RTS6; by sequence model)
- Desulfitobacterium hafniense (strain DSM 10664 / DCB-2): trmB, tRNA (guanine-N(7)-)-methyltransferase (B8G1D7; by sequence model)
- Desulfitobacterium hafniense (strain Y51): trmB, tRNA (guanine-N(7)-)-methyltransferase (Q24W00; by sequence model)
- Dictyostelium discoideum (Social amoeba): mettl1, tRNA (guanine-N(7)-)-methyltransferase (Q551M3; by sequence model)
- Drosophila ananassae (Fruit fly): GF21935, tRNA (guanine-N(7)-)-methyltransferase (B3MYY4; by sequence model)
- Drosophila erecta (Fruit fly): GG12652, tRNA (guanine-N(7)-)-methyltransferase (B3P8V8; by sequence model)
- Drosophila grimshawi (Hawaiian fruit fly) (Idiomyia grimshawi): GH24451, tRNA (guanine-N(7)-)-methyltransferase (B4JLU7; by sequence model)
- Drosophila mojavensis (Fruit fly): GI21651, tRNA (guanine-N(7)-)-methyltransferase (B4L529; by sequence model)
- Drosophila persimilis (Fruit fly): GL18335, tRNA (guanine-N(7)-)-methyltransferase (B4H4I3; by sequence model)
- Drosophila pseudoobscura pseudoobscura (Fruit fly): GA17913, tRNA (guanine-N(7)-)-methyltransferase (Q29I16; by sequence model)
- Drosophila sechellia (Fruit fly): GM18921, tRNA (guanine-N(7)-)-methyltransferase (B4I9N7; by sequence model)
- Drosophila simulans (Fruit fly): GD16394, tRNA (guanine-N(7)-)-methyltransferase (B4R338; by sequence model)
- Drosophila virilis (Fruit fly): GJ16889, tRNA (guanine-N(7)-)-methyltransferase (B4M703; by sequence model)
- Drosophila willistoni (Fruit fly): GK16167, tRNA (guanine-N(7)-)-methyltransferase (B4N278; by sequence model)
- Drosophila yakuba (Fruit fly): GE16980, tRNA (guanine-N(7)-)-methyltransferase (B4Q1B6; by sequence model)
